Ikzf2 (MGI:MGI:1342541)
GO-CAM causal activity model. Organism: Mus musculus.

Annotated activities:
- Ikzf2 has identical protein binding; input Ikzf2 [physical interaction: PMID 9560339]
- Ikzf2 acts causally upstream of or within positive regulation of transcription by RNA polymerase II [direct assay: PMID 9560339]
- Ikzf2 has protein binding; input Ikzf1 [physical interaction: PMID 9560339]
- Ikzf2 has protein binding; input Ikzf3 [physical interaction: PMID 9560339]
- Ikzf2 has protein binding; input Ikzf2 [physical interaction: PMID 9560339]
Other statements:
- Ikzf2 (located in nucleus) [direct assay: PMID 9560339]